BCO1 (Homo sapiens): relations recorded in Recon X
The pairs below are inferred automatically from reactions and complexes. Any citations are for those, not for the pair itself.

BCO1 catalyses a step that precedes the step catalysed by RDH10 [PMID 1503811, 10799297, 11401432, 12226107, 12372410, 12407145 and 3 more]; RDH11 [PMID 1503811, 9705317, 10799297, 11245473, 11401432, 12036956 and 10 more]; RDH12 [PMID 1503811, 10753906, 10799297, 11401432, 12226107, 12372410 and 7 more]; RDH14 [PMID 1503811, 9705317, 10799297, 11245473, 11401432, 12036956 and 9 more]; RDH16 [PMID 1503811, 10329026, 10799297, 11401432, 12226107, 12534290]; RDH5 [PMID 1503811, 10329026, 10799297, 11401432, 12226107, 12534290]; RDH8 [PMID 1503811, 10753906, 10799297, 11401432, 12226107, 12372410 and 6 more].
BCO1 controls consumption of beta-carotene [PMID 1503811, 10799297, 11401432, 17951468, 18295589].
BCO1 controls production of retinal [PMID 1503811, 10799297, 11401432].